Olfr1457 (MGI:MGI:3031291)
GO-CAM causal activity model. Organism: Mus musculus.

Annotated activities:
- Or5b104 acts causally upstream of or within G protein-coupled receptor signaling pathway [sequence alignment: PMID 14611657]
- Or5b104 acts causally upstream of or within sensory perception of smell [sequence alignment: PMID 14611657]
- Or5b104 has olfactory receptor activity [sequence alignment: PMID 14611657]
Other statements:
- Or5b104 (located in membrane) [sequence alignment: PMID 14611657]